One subsystem of iMM1415, a genome-scale metabolic model of Mus musculus: 27 reactions and 32 genes.

1. Acetyl-CoA hydrolase, EC 3.1.2.1
   Acetyl-CoA + H2O → Acetate + Coenzyme A + H+  (cytosol)
   Genes: Acot12

2. Acetone monooxygenase
   Acetone + H+ + Nicotinamide adenine dinucleotide phosphate - reduced + O2 → Acetol cytosol + H2O + Nicotinamide adenine dinucleotide phosphate  (cytosol)
   Genes: Cyp2e1

3. Acetol monooxygenase
   Acetol cytosol + H+ + Nicotinamide adenine dinucleotide phosphate - reduced + O2 → 2 H2O + Methylglyoxal + Nicotinamide adenine dinucleotide phosphate  (cytosol)
   Genes: Cyp2e1

4. Aldose reductase (methylglyoxal), EC 1.1.1.-
   H+ + Methylglyoxal + Nicotinamide adenine dinucleotide phosphate - reduced → Acetol cytosol + Nicotinamide adenine dinucleotide phosphate  (cytosol)
   Genes: Akr1a1 or Akr7a5 or Akr1a1 or Akr1b1

5. Aldose reductase (acetol)
   Acetol cytosol + H+ + Nicotinamide adenine dinucleotide phosphate - reduced → (S)-Propane-1,2-diol + Nicotinamide adenine dinucleotide phosphate  (cytosol)
   Genes: Akr1a1 or Akr7a5 or Akr1a1 or Akr1b1

6. D-lactaldehyde dehydrogenase
   D-Lactaldehyde + Nicotinamide adenine dinucleotide phosphate ⇌ H+ + Methylglyoxal + Nicotinamide adenine dinucleotide phosphate - reduced  (cytosol)
   Genes: Grhpr

7. D-Lactaldehyde:NADP+ 1-oxidoreductase
   H+ + Methylglyoxal + Nicotinamide adenine dinucleotide phosphate - reduced → D-Lactaldehyde + Nicotinamide adenine dinucleotide phosphate  (cytosol)
   Genes: Akr1a1 or Akr7a5 or Akr1a1 or Akr1b1

8. D-Lactaldehyde NAD+ oxidoreductase (glutathione-formylating)
   Reduced glutathione + D-Lactaldehyde + Nicotinamide adenine dinucleotide ⇌ H+ + (R)-S-Lactoylglutathione + Nicotinamide adenine dinucleotide - reduced  (cytosol)
   Genes: Adh5

9. Hydroxyacylglutathione hydrolase, EC 3.1.2.6
   H2O + (R)-S-Lactoylglutathione → Reduced glutathione + H+ + D-Lactate  (cytosol)
   Genes: Hagh or Haghl or Haghl

10. Lactoylglutathione lyase, EC 4.4.1.5
   Reduced glutathione + Methylglyoxal → (R)-S-Lactoylglutathione  (cytosol)
   Genes: Glo1

11. D-lactate dehydrogenase, EC 1.1.1.28
   D-Lactate + Nicotinamide adenine dinucleotide ⇌ H+ + Nicotinamide adenine dinucleotide - reduced + Pyruvate  (cytosol)
   Genes: Ldhd or Ldhd

12. Lactaldehyde dehydrogenase, EC 1.2.1.3, 1.2.1.23
   H2O + D-Lactaldehyde + Nicotinamide adenine dinucleotide → 2 H+ + D-Lactate + Nicotinamide adenine dinucleotide - reduced  (cytosol)
   Genes: Aldh3a1 or Aldh9a1 or Aldh1a2 or Aldh3a2 or 222 or Aldh1a2 or Aldh3b1 or Aldh1a1 or Aldh1a2 or Aldh7a1 or Aldh1a3

13. Lacaldehyde reductase (R-propane-1,2-diol forming), EC 1.1.1.77
   H+ + D-Lactaldehyde + Nicotinamide adenine dinucleotide - reduced → (R)-Propane-1,2-diol + Nicotinamide adenine dinucleotide  (cytosol)
   Genes: Akr7a5

14. Propane-1,2-diol:NADP+ 1-oxidoreductase, EC 1.1.1
   H+ + D-Lactaldehyde + Nicotinamide adenine dinucleotide phosphate - reduced → (R)-Propane-1,2-diol + Nicotinamide adenine dinucleotide phosphate  (cytosol)
   Genes: Akr7a5 or Akr1b1 or Akr1a1 or Akr1a1

15. D-Lactaldehyde:NAD+ 1-oxidoreductase, EC 1.1.1.79, 1.1.1.78
   H+ + Methylglyoxal + Nicotinamide adenine dinucleotide - reduced → D-Lactaldehyde + Nicotinamide adenine dinucleotide  (cytosol)
   Genes: Akr7a5

16. Hydroxyacylglutathione hydrolase  mitochondrial, EC 3.1.2.6
   H2O + (R)-S-Lactoylglutathione → Reduced glutathione + H+ + D-Lactate  (mitochondria)
   Genes: Hagh

17. Lactaldehyde dehydrogenase, EC 1.2.1.22
   H2O + L-Lactaldehyde + Nicotinamide adenine dinucleotide → 2 H+ + L-Lactate + Nicotinamide adenine dinucleotide - reduced  (cytosol)
   Genes: Aldh3a1 or Aldh9a1 or Aldh1a2 or Aldh3a2 or 222 or Aldh1a2 or Aldh3b1 or Aldh1a1 or Aldh1a2 or Aldh7a1 or Aldh1a3

18. L-Lactate dehydrogenase, cytosolic/mitochondrial
   2 Ferricytochrome c [mitochondria] + L-Lactate [cytosol] → 2 Ferrocytochrome C [mitochondria] + 2 H+ [cytosol] + Pyruvate [cytosol]
   Genes: Gm6685

19. Lactaldehyde dehydrogenase, mitochondrial, EC 1.2.1.3, 1.2.1.23
   H2O + D-Lactaldehyde + Nicotinamide adenine dinucleotide → 2 H+ + D-Lactate + Nicotinamide adenine dinucleotide - reduced  (mitochondria)
   Genes: Aldh6a1 or Aldh5a1 or Aldh4a1 or Aldh18a1 or Aldh2 or Aldh5a1 or Aldh1b1 or Aldh4a1

20. Lactaldehyde dehydrogenase, mitochondrial, EC 1.2.1.22
   H2O + L-Lactaldehyde + Nicotinamide adenine dinucleotide → 2 H+ + L-Lactate + Nicotinamide adenine dinucleotide - reduced  (mitochondria)
   Genes: Aldh6a1 or Aldh5a1 or Aldh4a1 or Aldh18a1 or Aldh2 or Aldh5a1 or Aldh1b1 or Aldh4a1

21. L-lactate dehydrogenase, mitochondria, EC 1.1.1.27
   L-Lactate + Nicotinamide adenine dinucleotide ⇌ H+ + Nicotinamide adenine dinucleotide - reduced + Pyruvate  (mitochondria)
   Genes: Ldha

22. Pyruvate carboxylase, EC 6.4.1.1
   ATP C10H12N5O13P3 + Bicarbonate + Pyruvate → ADP C10H12N5O10P2 + H+ + Oxaloacetate + Phosphate  (mitochondria)
   Genes: Pcx or Pcx

23. Malic enzyme  NAD   mitochondrial, EC 1.1.1.38, 1.1.1.39
   L-Malate + Nicotinamide adenine dinucleotide → CO2 + Nicotinamide adenine dinucleotide - reduced + Pyruvate  (mitochondria)
   Genes: Me2

24. Malic enzyme (NADP), EC 1.1.1.40
   L-Malate + Nicotinamide adenine dinucleotide phosphate → CO2 + Nicotinamide adenine dinucleotide phosphate - reduced + Pyruvate  (cytosol)
   Genes: Me1

25. Malic enzyme  NADP   mitochondrial, EC 1.1.1.40
   L-Malate + Nicotinamide adenine dinucleotide phosphate → CO2 + Nicotinamide adenine dinucleotide phosphate - reduced + Pyruvate  (mitochondria)
   Genes: Me2 or Me3

26. Methylglyoxal synthase, EC 4.2.3.3
   Dihydroxyacetone phosphate → Methylglyoxal + Phosphate  (cytosol)

27. Methyglyoxylate synthase 2 (from g3p)
   Glyceraldehyde 3-phosphate → Methylglyoxal + Phosphate  (cytosol)

Subsystem: Pyruvate Metabolism